Organism: Bacillales
Source: RegPrecise 3
Regulator type: Transcription factor
Regulation mode: repressor
Genomes: Bacillus subtilis subsp. subtilis str. 168 (8 genes); Geobacillus kaustophilus HTA426 (5 genes); Bacillus halodurans C-125 (6 genes); Bacillus licheniformis DSM 13 (6 genes); Bacillus pumilus SAFR-032 (5 genes); Bacillus amyloliquefaciens FZB42 (7 genes)
Most common sites: TAAAAGTATAGACATTTA, TAAATGTCTAGACATTTA, TAAATGACTAGACAAATA

Regulated gene orthologs, most conserved first:
- gmuB (Glucomannan-related PTS system, IIB component (EC 2.7.1.69)): 6 of 6 genomes (BSU05810, GK1859, BH3921, BLi02564, BPUM_2121, RBAM_035870)
- gmuA (Glucomannan-related PTS system, IIA component (EC 2.7.1.69)): 6 of 6 genomes (BSU05820, GK1858, BH3920, BLi02563, BPUM_2120, RBAM_035880)
- gmuC (Glucomannan-related PTS system, IIC component (EC 2.7.1.69)): 6 of 6 genomes (BSU05830, GK1857, BH3919, BLi02562, BPUM_2119, RBAM_035890)
- gmuD (6-phospho-beta-glucosidase): 6 of 6 genomes (BSU05840, GK1856, BH3918, BLi02560, BPUM_2118, RBAM_035900)
- gmuR (Transcriptional regulator of glucomannan utilization, GntR family): 5 of 6 genomes (BSU05850, GK1855, BH3917, BLi02559, BPUM_2117)
- gmuE (Predicted mannokinase (EC 2.7.1.7)): 2 of 6 genomes (BSU05860, RBAM_035910)
- gmuF (Mannose-6-phosphate isomerase (EC 5.3.1.8)): 2 of 6 genomes (BSU05870, RBAM_035920)
- gmuG (Mannan endo-1,4-beta-mannosidase precursor (EC 3.2.1.78)): 2 of 6 genomes (BSU05880, RBAM_035930)
- BH3916 (Mannose-6-phosphate isomerase (EC 5.3.1.8)): 1 of 6 genomes (BH3916)

Regulog: GmuR - Bacillales
Biological process: Glucomannan utilization
Regulator family: GntR/Others
